n-Butanol (cpd03662) in ModelSEED biochemistry

formula C4H10O, charge 0, mass 74.0; SMILES CCCCO; InChIKey LRHPLDYGYMQRHN-UHFFFAOYSA-N

Synonyms: 1-BUTANOL; 1-Butanol; 1-butanol; 1-butyl alcohol; 1-hydroxybutane; BuOH; Butanol; butan-1-ol

KEGG C06142; MetaCyc BUTANOL; ChEBI 28885; BiGG 1btol

Formed in:
- NADH + H+ + Butanal <=> NAD + n-Butanol (rxn02527, EC 1.1.1.-)
- NADPH + H+ + Butanal <=> NADP + n-Butanol (rxn02528, EC 1.1.1.-)
- NADPH + H+ + (Z)-2-buten-1-ol => NADP + n-Butanol (rxn35738, EC 1.1.1.71)
- NADH + H+ + (Z)-2-buten-1-ol => NAD + n-Butanol (rxn35739, EC 1.1.1.71)
- t-butyl hydroperoxide + Red-Thioredoxin <=> H2O + n-Butanol + Ox-Thioredoxin (rxn37576, EC 1.11.1.15)
- n-Butanol [inside] <=> n-Butanol [outside] (rxn39175)
- NADH + O2 + H+ + butane => H2O + NAD + n-Butanol (rxn41418, EC 1.14.13.230)
- H2O + Butachlor <=> n-Butanol + 2-chloro-N-(2,6-diethylphenyl)-N-hydroxymethylacetamide (rxn45801)
Consumed in:
- Acetyl-CoA + n-Butanol <=> CoA + Butyl acetate (rxn22822, EC 2.3.1.84)
- NADP + n-Butanol <=> NADPH + H+ + isobutanal (rxn35740, EC 1.1.1.71)
- NAD + n-Butanol <=> NADH + H+ + isobutanal (rxn35741, EC 1.1.1.71)
- NADP + n-Butanol <=> NADPH + 3 H+ + (Z)-but-2-enal (rxn35742, EC 1.1.1.71)
- NAD + n-Butanol <=> NADH + 3 H+ + (Z)-but-2-enal (rxn35743, EC 1.1.1.71)
- n-Butanol + 2 Cytochromes-C-Oxidized <=> 2 H+ + Butanal + 2 Cytochromes-C-Reduced (rxn40766, EC 1.1.2.9)
- Benzoyl-CoA + n-Butanol <=> CoA + butyl benzoate (rxn42200, EC 2.3.1.84)
- Propionyl-CoA + n-Butanol <=> CoA + butyl propanoate (rxn44563)
- Butyryl-CoA + n-Butanol <=> CoA + butyl butanoate (rxn44915)
- n-Butanol + ETR-Quinones <=> Butanal + ETR-Quinols (rxn45444, EC 1.1.5.11)
- n-Butanol + 2 Fe(III)-[cytochrome c] <=> 2 H+ + Butanal + 2 Fe(II)-[cytochrome c] (rxn51731)
- n-Butanol + a_quinone <=> Butanal + a quinol (rxn52839)
- n-Butanol + 2-(methylsulfanyl)acetyl-CoA <=> CoA + butyl 2-(methylsulfanyl)acetate (rxn55732)
- n-Butanol + 3-S-methylthiopropionyl-CoA <=> CoA + butyl 3-(methylsulfanyl)propanoate (rxn55733)
- Hexanoyl-CoA + n-Butanol <=> CoA + butyl hexanoate (rxn55856)
- n-Butanol + 2 Cytochromes-C550-Ox <=> 2 H+ + Butanal + 2 Cytochromes-C550-Red (rxn57573)